Organism: Homo sapiens
Source: HGNC, mainclass

Members (7):
MTPAP, TENT2, TENT4A, TENT4B, TUT1, TUT4, TUT7

Category: Non-canonical poly(A) polymerases